Organism: Homo sapiens

Steps in order:

1. Orc1 is phosphorylated by cyclin A/CDK2
Reaction: preRC + ATP => ADP + p-S,T-ORC1 + pre-replicative complex (Orc1-minus)
Compartment: nucleoplasm
Enzyme or catalyst: CCNA:p-T160-CDK2, cyclin-dependent protein serine/threonine kinase activity (EC 2.7.11.22)
At the beginning of this reaction, 1 molecule of 'ATP', and 1 molecule of 'pre-replicative complex' are present. At the end of this reaction, 1 molecule of 'phosphorylated Orc1', 1 molecule of 'pre-replicative complex (Orc1-minus)', and 1 molecule of 'ADP' are present.
This reaction takes place in the 'nucleus' and is mediated by the 'kinase activity' of 'Cyclin A:Cdk2 complex'.
Where:
  preRC = complex of MCM2-7, CDT1:CDC6:ORC:origin complex
  MCM2-7 = complex of MCM3:MCM5, MCM2:MCM4:MCM6:MCM7
  MCM3:MCM5 = complex of Mcm3, Mcm5
  MCM2:MCM4:MCM6:MCM7 = complex of MCM4:MCM6:MCM7, Mcm2
  MCM4:MCM6:MCM7 = complex of Mcm6, Mcm4, Mcm7
  CDT1:CDC6:ORC:origin complex = complex of CDC6:ORC:origin complex, CDT1
  CDC6:ORC:origin complex = complex of ORC:origin of replication, CDC6
  ORC:origin of replication = complex of Orc3, Orc4, p-T195-ORC6, Orc1, Orc2 associated with MCM8, origin of replication, Orc5
  p-T195-ORC6: with O-phospho-L-threonine at 195
  Orc2 associated with MCM8 = complex of MCM8, Orc2
  p-S,T-ORC1: with O-phospho-L-serine, O-phospho-L-threonine
  pre-replicative complex (Orc1-minus) = complex of Orc3, Orc4, origin of replication, MCM2-7, Orc6, Orc2 associated with MCM8, CDT1, Orc5, CDC6
  CCNA:p-T160-CDK2 = complex of p-T160-CDK2, CCNA
  p-T160-CDK2: with O-phospho-L-threonine at 160
  CCNA = any of CCNA1, CCNA2
Evidence (PubMed): 11931757
Leads to: step 2

2. Phosphorylated Orc1 is ubiquitinated while still associated with chromatin
Reaction: p-S,T-ORC1 + 3 Ubiquitin => PolyUb,p-S,T-ORC1
Compartment: nucleoplasm
Enzyme or catalyst: SCF (SKP2) complex, ubiquitin protein ligase activity (EC 2.3.2.-)
ORC1 is ubiquitinated by the SKP2-containing ubiquitin ligase complex and targeted for proteasome-mediated degradation, which may play an important role in the maintenace of ploidy. While the ORC1 region phosphorylated by the CCNA:CDK1 complex is involved in the interaction with SKP2, phosphorylation may not be a pre-requisite for ORC1 ubiquitination (Mendez et al. 2002).
Where:
  Ubiquitin = any of RPS27A(1-76), UBA52(1-76), UBB(1-76), UBB(77-152), UBB(153-228), UBC(1-76), UBC(77-152), UBC(153-228), UBC(229-304), UBC(305-380), UBC(381-456), UBC(457-532), UBC(533-608), UBC(609-684)
  PolyUb,p-S,T-ORC1: with O-phospho-L-serine, O-phospho-L-threonine, ubiquitinylated lysine
  SCF (SKP2) complex = complex of Skp1, CUL1, SKP2, RBX1
Evidence (PubMed): 11931757
Leads to: step 3

3. Ubiquitinated Orc1 enters the cytosol
Reaction: PolyUb,p-S,T-ORC1 [nucleoplasm] => PolyUb,p-S,T-ORC1 [cytosol]
Ubiquitinated ORC1 translocates to the cytosol (Li and DePamphilis 2002).
Evidence (PubMed): 11739726
Leads to: step 4

4. Ubiquitinated Orc1 is degraded by the proteasome
Reaction: PolyUb,p-S,T-ORC1 => 3 ubiquitin
Compartment: cytosol
Enzyme or catalyst: 26S proteasome, endopeptidase activity
Ubiquitinated ORC1 is degraded by the proteasome in the cytosol (Li and DePamphilis 2002, Mendez et al. 2002).
Where:
  ubiquitin = any of RPS27A(1-76), UBA52(1-76), UBB(1-76), UBB(77-152), UBB(153-228), UBC(1-76), UBC(77-152), UBC(153-228), UBC(229-304), UBC(305-380), UBC(381-456), UBC(457-532), UBC(533-608), UBC(609-684)
  26S proteasome = complex of 20S CP, 19S regulatory particle
  20S CP = complex of 2 20S CP inner ring, 2 20S CP outer ring
  20S CP inner ring = complex of PSMB3, PSMB7, PSMB5, PSMB6, PSMB4, PSMB2, PSMB1
  20S CP outer ring = complex of PSMA6, PSMA3, PSMA7, PSMA1, PSMA5, PSMA2, PSMA4
  19S regulatory particle = complex of 19S RP lid, 19S RP base
  19S RP lid = complex of PSMD8, LP2
  LP2 = complex of 19S RP Lid Module 1, 19S RP LP3
  19S RP Lid Module 1 = complex of PSMD11, RPN8:RPN5:RPN9:RPN11
  RPN8:RPN5:RPN9:RPN11 = complex of PSMD14, PSMD7, PSMD12, PSMD13
  19S RP LP3 = complex of PSMD6, PSMD3, SEM1
  19S RP base = complex of ADRM1, PSMD1, RPT5:RPT4, PSMC2:PSMC1:PSMD2, RPT3:RPT6
  RPT5:RPT4 = complex of PSMC6, PSMC3
  PSMC2:PSMC1:PSMD2 = complex of RPT1:RPT2, PSMD2
  RPT1:RPT2 = complex of PSMC1, PSMC2
  RPT3:RPT6 = complex of PSMC5, PSMC4
Evidence (PubMed): 11931757, 11739726

Members (58): ADRM1, CCNA1, CCNA2, CDC6, CDK2, CDT1, CUL1, MCM2, MCM3, MCM4, MCM5, MCM6, MCM7, MCM8, ORC1, ORC2, ORC3, ORC4, ORC5, ORC6, PSMA1, PSMA2, PSMA3, PSMA4, PSMA5, PSMA6, PSMA7, PSMB1, PSMB2, PSMB3, PSMB4, PSMB5, PSMB6, PSMB7, PSMC1, PSMC2, PSMC3, PSMC4, PSMC5, PSMC6, PSMD1, PSMD11, PSMD12, PSMD13, PSMD14, PSMD2, PSMD3, PSMD6, PSMD7, PSMD8, RBX1, RPS27A, SEM1, SKP1, SKP2, UBA52, UBB, UBC

Pathway: Orc1 removal from chromatin
Reactome R-HSA-68949

Parent pathway: Switching of origins to a post-replicative state

Mammalian Orc1 protein is phosphorylated and selectively released from chromatin and ubiquitinated during the S-to-M transition in the cell division cycle.
Evidence (PubMed): 11809796, 1110244, 11931757, 11739726